Phytoene biosynthesis in Aspergillus oryzae (strain ATCC 42149 / RIB 40) (Yellow koji mold)

Class: Carotenoid biosynthesis

Sub-pathway: all-trans-phytoene from geranylgeranyl diphosphate
Step 1 of 1: Bifunctional lycopene cyclase/phytoene synthase, gene AO090020000159, UniProt Q2U4X9, EC 5.5.1.19, 2.5.1.32
  all-trans-lycopene = gamma-carotene [RHEA:32219]
  gamma-carotene = all-trans-beta-carotene [RHEA:32239]
  2 (2E,6E,10E)-geranylgeranyl diphosphate => 15-cis-phytoene + 2 diphosphate [RHEA:34475]
  2 (2E,6E,10E)-geranylgeranyl diphosphate => (1R,2R,3R)-prephytoene diphosphate + diphosphate [RHEA:22296]
  (1R,2R,3R)-prephytoene diphosphate => 15-cis-phytoene + diphosphate [RHEA:34479]
  Location: Membrane; Multi-pass membrane protein
  Evidence for the pathway: by similarity
